Organism: Leptospira borgpetersenii serovar Hardjo-bovis (strain JB197)

Sub-pathway: glycine from L-serine
Step 1 of 1: Serine hydroxymethyltransferase, gene glyA (LBJ_2130), UniProt Q04R46, EC 2.1.2.1
  (6R)-5,10-methylene-5,6,7,8-tetrahydrofolate + glycine + H2O = (6S)-5,6,7,8-tetrahydrofolate + L-serine [RHEA:15481]
  Cofactors: pyridoxal 5'-phosphate
  Location: Cytoplasm
  Evidence for the pathway: by sequence model

Pathway: glycine biosynthesis (amino-acid biosynthesis) in Leptospira borgpetersenii serovar Hardjo-bovis (strain JB197).
